Organism: Macaca fascicularis (Crab-eating macaque) (Cynomolgus monkey)

Sub-pathway: myo-inositol from D-glucose 6-phosphate
Step 1 of 2: Inositol-3-phosphate synthase 1, gene ISYNA1, UniProt Q4R6E3, EC 5.5.1.4
  D-glucose 6-phosphate = 1D-myo-inositol 3-phosphate [RHEA:10716]
  Cofactors: NAD(+)
  Location: Cytoplasm

Pathway: myo-inositol biosynthesis (polyol metabolism) in Macaca fascicularis (Crab-eating macaque) (Cynomolgus monkey).
